Curated chemical-gene interactions, Comparative Toxicogenomics Database
Organism: Mus musculus

Interactions in context:
- 2-(4-nitrophenyl)-4-(4-fluorophenyl)-5-(4-pyridinyl)-1H-imidazole inhibits the reaction [the compound promotes the reaction [BMP2 protein results in increased expression of ALPL mRNA]] (PMID 25789987)
- 4-(4-fluorophenyl)-2-(4-hydroxyphenyl)-5-(4-pyridyl)imidazole inhibits the reaction [the compound promotes the reaction [BMP2 protein results in increased expression of ALPL mRNA]] (PMID 25789987)
- the compound promotes the reaction [BMP2 protein results in increased expression of ALPL mRNA] (PMID 25789987)
- the compound promotes the reaction [BMP2 protein results in increased expression of and results in increased activity of ALPL protein] (PMID 25789987)
- NOG protein inhibits the reaction [the compound promotes the reaction [BMP2 protein results in increased expression of and results in increased activity of ALPL protein]] (PMID 25789987)
- SB 203580 inhibits the reaction [the compound promotes the reaction [BMP2 protein results in increased expression of ALPL mRNA]] (PMID 25789987)
- 2-(4-nitrophenyl)-4-(4-fluorophenyl)-5-(4-pyridinyl)-1H-imidazole inhibits the reaction [the compound promotes the reaction [BMP2 protein results in increased expression of BMP2 mRNA]] (PMID 25789987, 25789987)
- 2-(4-nitrophenyl)-4-(4-fluorophenyl)-5-(4-pyridinyl)-1H-imidazole inhibits the reaction [the compound promotes the reaction [BMP2 protein results in increased expression of BMP6 mRNA]] (PMID 25789987)
- 2-(4-nitrophenyl)-4-(4-fluorophenyl)-5-(4-pyridinyl)-1H-imidazole inhibits the reaction [the compound promotes the reaction [BMP2 protein results in increased expression of BMP7 mRNA]] (PMID 25789987)
- 4-(4-fluorophenyl)-2-(4-hydroxyphenyl)-5-(4-pyridyl)imidazole inhibits the reaction [the compound promotes the reaction [BMP2 protein results in increased expression of BMP2 mRNA]] (PMID 25789987, 25789987)
- 4-(4-fluorophenyl)-2-(4-hydroxyphenyl)-5-(4-pyridyl)imidazole inhibits the reaction [the compound promotes the reaction [BMP2 protein results in increased expression of BMP6 mRNA]] (PMID 25789987)
- 4-(4-fluorophenyl)-2-(4-hydroxyphenyl)-5-(4-pyridyl)imidazole inhibits the reaction [the compound promotes the reaction [BMP2 protein results in increased expression of BMP7 mRNA]] (PMID 25789987)
- the compound promotes the reaction [BMP2 protein results in increased expression of BMP2 mRNA] (PMID 25789987, 25789987)
- the compound promotes the reaction [BMP2 protein results in increased expression of BMP6 mRNA] (PMID 25789987)
- the compound promotes the reaction [BMP2 protein results in increased expression of BMP7 mRNA] (PMID 25789987)
- SB 203580 inhibits the reaction [the compound promotes the reaction [BMP2 protein results in increased expression of BMP2 mRNA]] (PMID 25789987, 25789987)
- SB 203580 inhibits the reaction [the compound promotes the reaction [BMP2 protein results in increased expression of BMP6 mRNA]] (PMID 25789987)
- SB 203580 inhibits the reaction [the compound promotes the reaction [BMP2 protein results in increased expression of BMP7 mRNA]] (PMID 25789987)

Effects on cell and tissue processes:
- the compound results in increased positive regulation of bone development, in Skull (PMID 25789987)
- the compound promotes the reaction [BMP2 protein results in increased positive regulation of osteoblast differentiation], in Mesenchymal Stem Cells, Myoblasts, Cell Line (PMID 25789987)

Compound: (4-(7-chloroquinolin-4-yl)piperazino)(1-phenyl-5-(trifluoromethyl)-1H-pyrazol-4-yl)methanone (MeSH C000603489)
